SP3: innate immunity interactions
Curated in InnateDB. Organism: Homo sapiens.

CLDN5 interacts with SP3 (physical association; CLDN5 dna). chromatin immunoprecipitation assay, epithelial cell, neuroblastoma cell line, PMID 24318462
CXCR4 interacts with SP3 (physical association). electrophoretic mobility supershift assay, T cell, peripheral blood, PMID 9379028
EIF2AK2 physically interacts with SP3 (physical interaction; EIF2AK2 dna). electrophoretic mobility supershift assay, fibroblast cell line, PMID 12954221; affinity chromatography technology, fibroblast cell line, PMID 12954221
IL21R interacts with SP3 (physical association; IL21R dna). electrophoretic mobility shift assay, PMID 16260592
ITGAM interacts with SP3 (transcriptional regulation; ITGAM dna). electrophoretic mobility supershift assay, myeloblast, promyelocytic leukemia cell line, PMID 9295357
ITGAX interacts with SP3 (transcriptional regulation). electrophoretic mobility supershift assay, myeloblast, promyelocytic leukemia cell line, PMID 9295357
OCLN interacts with SP3 (physical association; OCLN dna). chromatin immunoprecipitation assay, epithelial cell, neuroblastoma cell line, PMID 24318462
SLC19A1 interacts with SP3 (physical association; SLC19A1 dna). unspecified method, PMID 15652157; unspecified method, PMID 9620882; chromatin immunoprecipitation assay, hepatocyte, hepatoma cell line, PMID 15652157
TGFBR2 interacts with SP3 (physical association; TGFBR2 dna). unspecified method, PMID 10982796; electrophoretic mobility supershift assay, vascular cell, PMID 10982796
TJP1 interacts with SP3 (physical association; TJP1 dna). chromatin immunoprecipitation assay, epithelial cell, neuroblastoma cell line, PMID 24318462